# CES1P1
Organism: Homo sapiens
Identifier: Q9UKY3
Protein name: Putative inactive carboxylesterase 4

Regulation collected from pathway and interaction resources:
1. Small molecules without a cited paper, each acts on CES1P1: 60953 [CancerDrugsDB]

Intercellular roles and location: ecm, intracellular, secreted